N(7)-methylguanine-tRNA biosynthesis in Chromohalobacter israelensis (strain ATCC BAA-138 / DSM 3043 / CIP 106854 / NCIMB 13768 / 1H11) (Chromohalobacter salexigens)

Class: tRNA modification

Member: tRNA (guanine-N(7)-)-methyltransferase, gene trmB (Csal_3145), UniProt Q1QSR9, EC 2.1.1.33
  guanosine(46) in tRNA + S-adenosyl-L-methionine = N(7)-methylguanosine(46) in tRNA + S-adenosyl-L-homocysteine [RHEA:42708]
  Evidence for the pathway: by sequence model
